SETDB1 (SET domain bifurcated histone lysine methyltransferase 1)
Homo sapiens, PhosphoSitePlus regulatory sites

Protein type: Amino Acid Metabolism - lysine degradation; EC 2.1.1.43; METHYLTRANSFERASE; Methyltransferase; Methyltransferase, protein lysine
UniProt: Q15047

Modified sites with a known effect (1):
- K867 ubiquitylation: IESVENFkEGYESDA | domain SET | function: methylation; enzymatic activity, induced | note: induces H3K9 methyltransferase activity | PMID 27237050; 27798683
